Caption: A model to explain how starvation for different nutrients regulates RpoS by different mechanisms. The rpoS mRNA is translated at low levels due to its 5′ untranslated region forming a hairpin structure and occluding the Shine-Dalgarno sequence. Translation of the message is significantly enhanced in an Hfq-dependent manner in response to perceived phosphorus limitation, presumably by binding of a heretofore-uncharacterized small RNA. This causes significant increase in RpoS protein levels, though the protein is not as stable as it is under carbon starvation. Carbon starvation inhibits SprE (RssB)-mediated degradation of RpoS through the ClpXP protease. This leads to accumulation of highly stable RpoS protein. Nitrogen starvation shows only a modest increase in RpoS levels during starvation, so it is expected that its primary effect on RpoS regulation is at the level of activity, since RpoS plays an important role under nitrogen starvation. By influencing different elements of the pathway, each starvation signal activates RpoS regardless of the status—starvation level or excess—of the other nutrients. Thus, the signals act independently and do not interfere with each other.
Paper: Escherichia coli Starvation Diets: Essential Nutrients Weigh in Distinctly. Celeste N. Peterson, et al. J Bacteriol. 2005 Nov;187(22):7549-7553. PMC1280323, F1
Pathway figure: A model to explain how starvation for different nutrients regulates RpoS by different mechanisms
